Equation: (8R)-hydroperoxy-(5Z,9E,11Z,14Z)-eicosatetraenoate = 8-oxo-(5Z,9E,11Z,14Z)-eicosatetraenoate + H2O
Left side:
- (8R)-hydroperoxy-(5Z,9E,11Z,14Z)-eicosatetraenoate [8(R)-HPETE(1−)]: CHEBI:57447; formula C20H31O4, charge -1; SMILES CCCCC/C=C\C/C=C\C=C\[C@@H](C/C=C\CCCC(=O)[O-])OO
Right side:
- 8-oxo-(5Z,9E,11Z,14Z)-eicosatetraenoate [8-oxo-ETE(1−)]: CHEBI:75326; formula C20H29O3, charge -1; SMILES CCCCC/C=C\C/C=C\C=C\C(=O)C/C=C\CCCC(=O)[O-]
- H2O [water]: CHEBI:15377; formula H2O, charge 0; SMILES O
Reaction SMILES (left to right): CCCCC/C=C\C/C=C\C=C\[C@@H](C/C=C\CCCC(=O)[O-])OO>>CCCCC/C=C\C/C=C\C=C\C(=O)C/C=C\CCCC(=O)[O-].[H]O[H]
Status: approved, chemically balanced.
Specific form of: a hydroperoxyeicosatetraenoate = an oxoeicosatetraenoate + H2O (RHEA:55556)

Enzymes curated in Swiss-Prot (3 proteins, 3 organisms):
- Mus musculus (Mouse): Aloxe3 (Q9WV07; physiological direction left-to-right; experimental; PMID:17045234)
- Homo sapiens (Human): ALOXE3 (Q9BYJ1; physiological direction left-to-right; by similarity)
- Rattus norvegicus (Rat): Aloxe3 (D3ZKX9; physiological direction left-to-right; by similarity)

Literature: PMID:17045234

Enzyme classification: EC 4.2.1.152, hydroperoxy icosatetraenoate dehydratase
Gene Ontology function: GO:0106256 hydroperoxy icosatetraenoate dehydratase activity
Cross-references: MetaCyc RXN-14944
Rhea entry RHEA:37935.
